Ortholog: coronafacic acid polyketide synthase Cfa6
KEGG ortholog K15644
Symbol: cfa6

Functional classification
  KEGG Orthology (KO) > Brite Hierarchies > Protein families: metabolism > Polyketide biosynthesis proteins
  Polyketide biosynthesis proteins > Polyketide synthase (PKS) > PKS-NRPS hybrid > Bacterial type (modular) > Coronatine hybrid PKS-NRPS

References
  Jiralerspong S et al. Analysis of the enzymatic domains in the modular portion of the coronafacic acid polyketide synthase. Gene 270:191-200 (2001) doi:10.1016/S0378-1119(01)00476-0
